A KEGG ortholog group

Diseases
X-linked syndromic intellectual developmental disorder (H00658)
Neurodevelopmental disorder with craniofacial dysmorphism and skeletal defects (H03017)

Functional classification
KEGG Orthology (KO) > Brite Hierarchies > Protein families: genetic information processing > Spliceosome
Spliceosome > Complex C > Other components > hnRNP proteins

This ortholog is heterogeneous nuclear ribonucleoprotein F/H.
KEGG ortholog K12898
Symbol: HNRNPF_H

Genes in model organisms
Homo sapiens (human): HNRNPF, HNRNPH1, HNRNPH2, HNRNPH3
Mus musculus (house mouse): Hnrnph3, Hnrnph2, Hnrnph1, Hnrnpf
Drosophila melanogaster (fruit fly): glo
Caenorhabditis elegans (nematode): hrpf-2
Arabidopsis thaliana (thale cress): AT3G20890, AT5G66010
Rattus norvegicus (rat): Hnrnph1, Hnrnph2, Hnrnph3, Hnrnpf
Danio rerio (zebrafish): hnrnph1l, hnrnph1, hnrnph3
Oryza sativa japonica (Japanese rice): 4349693, 4351412

References
Dominguez C et al. Structural basis of G-tract recognition and encaging by hnRNP F quasi-RRMs. Nat Struct Mol Biol 17:853-61 (2010) doi:10.1038/nsmb.1814
Paul S et al. Interaction of muscleblind, CUG-BP1 and hnRNP H proteins in DM1-associated aberrant IR splicing. EMBO J 25:4271-83 (2006) doi:10.1038/sj.emboj.7601296
